Organism: Homo sapiens
Source: CancerGeneCensus, tumour types somatic

Members (2):
LATS2, SETDB1

Category: malignant mesothelioma